MNXR110922: S-adenosyl-L-methionine:uroporphyrinogen-III C-methyltransferase

Reaction: S-adenosyl-L-homocysteine (MNXM1102167) + H(+) (MNXM1) + precorrin-1 (MNXM2152) = S-adenosyl-L-methionine (MNXM1363767) + uroporphyrinogen III (MNXM414)
Mass and charge balanced.
EC numbers: 2.1.1.107 (uroporphyrinogen-III C-methyltransferase)

The same reaction in each source database:
- KEGG R07237 (S-adenosyl-L-methionine:uroporphyrinogen-III C-methyltransferase): S-Adenosyl-L-methionine + Uroporphyrinogen III <=> S-Adenosyl-L-homocysteine + Precorrin 1
- MetaCyc UROPORIIIMETHYLTRANSA-RXN (CobA  SUMT; CysG; S-adenosyl-L-methionine-dependent uroporphyrinogen III methylase; S-adenosyl-L-methionine:uroporphyrin-III C-methyltransferase (incorrect); S-adenosyl-L-methionine:uroporphyrinogen-III C-methyltransferase; SirA; adenosylmethionine-uroporphyrinogen III methyltransferase; uroporphyrin-III C-methyltransferase (incorrect); uroporphyrinogen methyltransferase; uroporphyrinogen-III methyltransferase): S-adenosyl-L-methionine + uroporphyrinogen-III => H+ + S-adenosyl-L-homocysteine + precorrin-1
- Rhea 19089: uroporphyrinogen III + S-adenosyl-L-methionine = precorrin-1 + S-adenosyl-L-homocysteine + H(+)
- ModelSEED rxn05005 (S-adenosyl-L-methionine:uroporphyrinogen-III C-methyltransferase; CobA [ambiguous-see EC 2.5.1.17] SUMT; CysG; R07237; S-adenosyl-L-methionine-dependent uroporphyrinogen III methylase; S-adenosyl-L-methionine:uroporphyrin-III C-methyltransferase (incorrect); SirA; adenosylmethionine-uroporphyrinogen III methyltransferase; uroporphyrin-III C-methyltransferase (incorrect); uroporphyrinogen methyltransferase; uroporphyrinogen-III C-methyltransferase; uroporphyrinogen-III methylase; uroporphyrinogen-III methyltransferase): S-Adenosyl-L-methionine + UroporphyrinogenIII = S-Adenosyl-homocysteine + H+ + Precorrin 1
- ModelSEED rxn38834 (CobA [ambiguous-see EC 2.5.1.17] SUMT; CysG; S-adenosyl-L-methionine-dependent uroporphyrinogen III methylase; S-adenosyl-L-methionine:uroporphyrin-III C-methyltransferase (incorrect); S-adenosyl-L-methionine:uroporphyrinogen-III C-methyltransferase; SirA; UROPORIIIMETHYLTRANSA-RXN.e; adenosylmethionine-uroporphyrinogen III methyltransferase; uroporphyrin-III C-methyltransferase (incorrect); uroporphyrinogen methyltransferase; uroporphyrinogen-III C-methyltransferase; uroporphyrinogen-III methylase; uroporphyrinogen-III methyltransferase): S-Adenosyl-L-methionine + UroporphyrinogenIII = S-Adenosyl-homocysteine + H+ + Precorrin 1
- VMH UPP3MT3: S-Adenosyl-L-methionine + Uroporphyrinogen III => h + S-Adenosyl-L-homocysteine + Precorrin 1
